Organism: Homo sapiens

Regulation collected from pathway and interaction resources:
Binding partners, no direction known: CSTF1+CSTF2+CSTF3 [SPIKE; PMID 20211174]; PAPOLA [SPIKE; PMID 8302877]

Intercellular roles and location: intracellular

Target: CPSF1+CPSF2+CPSF3+CPSF4
Identifier: complex of O95639_Q10570_Q9P2I0_Q9UKF6